Complex: InsP3R1-HAP1A-Htt complex
Organism: Mus musculus
Source: CORUM 5.0

Subunits:
1. Hap1
2. Htt
3. Itpr1